Equation: D-galactosamine 6-phosphate = alpha-D-galactosamine 1-phosphate
Participants:
- D-galactosamine 6-phosphate [D-galactosamine 6-phosphate(1−)]: CHEBI:71674; formula C6H13NO8P, charge -1; SMILES [NH3+][C@H]1C(O)O[C@H](COP(=O)([O-])[O-])[C@H](O)[C@@H]1O
- alpha-D-galactosamine 1-phosphate [α-D-galactosamine 1-phosphate(1−)]: CHEBI:142399; formula C6H13NO8P, charge -1; SMILES [NH3+][C@H]1[C@@H](OP(=O)([O-])[O-])O[C@H](CO)[C@H](O)[C@@H]1O
Reaction SMILES (left to right): [NH3+][C@H]1C(O)O[C@H](COP(=O)([O-])[O-])[C@H](O)[C@@H]1O>>[NH3+][C@H]1[C@@H](OP(=O)([O-])[O-])O[C@H](CO)[C@H](O)[C@@H]1O
Status: approved, chemically balanced.

Enzymes curated in Swiss-Prot (1 proteins, 1 organisms):
- Sulfurisphaera tokodaii (strain DSM 16993 / JCM 10545 / NBRC 100140 / 7) (Sulfolobus tokodaii): STK_02420 (Q976E4; experimental; PMID:29507091)

Literature: PMID:29507091

Enzyme classification: EC 5.4.2.13, phosphogalactosamine mutase
Cross-references: MetaCyc RXN-19879
Rhea entry RHEA:46048.
